Luc7l (MGI:MGI:1914228)
Organism: Mus musculus
Type: Gene Ontology causal activity model

Annotated activities:
- Luc7l has RS domain binding; input Rsrc1 [physical interaction: PMID 15798186]
- Luc7l acts causally upstream of or within negative regulation of striated muscle tissue development [direct assay: PMID 15474286]
- Luc7l has protein binding; input Rsrc1 [physical interaction: PMID 15798186]
Other statements:
- Luc7l (located in nucleus) [direct assay: PMID 15474286]